demethoxycurcumin
organism not stated, Comparative Toxicogenomics Database, MeSH C050229

Demethoxycurcumin binds to protein:
- CRP (PMID 33861438)
